MINPP1, multiple inositol-polyphosphate phosphatase 1 (Homo sapiens)

Lipid-related gene in the LIPID MAPS Proteome Database (LMP000594). Gene ID 9562. UniProt Q9UNW1.

Synonyms: HIPER1; MINPP2; MIPP
Alternate names: multiple inositol polyphosphate phosphatase 1; 2,3-BPG phosphatase; ins(1,3,4,5)P(4) 3-phosphatase; 2,3-bisphosphoglycerate 3-phosphatase; multiple inositol polyphosphate phosphatase 2; inositol (1,3,4,5)-tetrakisphosphate 3-phosphatase; multiple inositol polyphosphate histidine phosphatase, 1
Map Location: 10q23
EC Number: 3.1.3.62
Summary: This gene encodes multiple inositol polyphosphate phosphatase; an enzyme that removes 3-phosphate from inositol phosphate substrates. It is the only enzyme known to hydrolzye inositol pentakisphosphate and inositol hexakisphosphate. This enzyme also converts 2,3 bisphosphoglycerate (2,3-BPG) to 2-phosphoglycerate; an activity formerly thought to be exclusive to 2,3-BPG synthase/2-phosphatase (BPGM) in the Rapoport-Luebering shunt of the glycolytic pathway.[provided by RefSeq, Sep 2009]
Biophysicochemical Properties: Kinetic parameters: KM=0.61 mM for 2,3-bisphosphoglycerate ; Vmax=15.8 nmol/min/mg enzyme with 2,3-bisphospho-D-glycerate as substrate ;
Catalytic Activity: 2,3-bisphospho-D-glycerate + H(2)O = 2- phospho-D-glycerate + phosphate.
Catalytic Activity: Myo-inositol hexakisphosphate + H(2)O = myo- inositol pentakisphosphate (mixed isomers) + phosphate.
Disease: Note=Defects in MINPP1 may be involved in follicular thyroid tumors development.
Function: Acts as a phosphoinositide 5- and phosphoinositide 6- phosphatase and regulates cellular levels of inositol pentakisphosphate (InsP5) and inositol hexakisphosphate (InsP6). Also acts as a 2,3-bisphosphoglycerate 3-phosphatase, by mediating the dephosphorylation of 2,3-bisphosphoglycerate (2,3-BPG) to produce phospho-D-glycerate without formation of 3- phosphoglycerate. May play a role in bone development (endochondral ossification).
Similarity: Belongs to the histidine acid phosphatase family. MINPP1 subfamily.
Subcellular Location: Endoplasmic reticulum lumen .
Tissue Specificity: Widely expressed with highest levels in kidney, liver and placenta.
KEGG pathways: Inositol phosphate metabolism
BioCyc pathways: D-myo-inositol (1,3,4)-trisphosphate biosynthesis; D-myo-inositol (1,4,5,6)-tetrakisphosphate biosynthesis; Rapoport-Luebering glycolytic shunt
GO function: acid phosphatase activity (IEA); bisphosphoglycerate 3-phosphatase activity (IDA); inositol hexakisphosphate 2-phosphatase activity (IEA); phosphohistidine phosphatase activity (TAS)
GO process: bone mineralization (NAS); dephosphorylation (IDA); inositol phosphate metabolic process (TAS); ossification (NAS); polyphosphate metabolic process (TAS); small molecule metabolic process (TAS)
GO component: endoplasmic reticulum (TAS); endoplasmic reticulum lumen (TAS); extracellular vesicular exosome (IDA)
Domains: Histidine acid phosphatase, eukaryotic; Histidine phosphatase superfamily; Histidine phosphatase superfamily, clade-2